Pathway figure: Enzymatic steps in the kynurenine pathway
Paper: Kynurenine pathway dysregulation in major depressive disorder: the convergence of excitotoxicity, neuroinflammation, and oxidative stress. Grace O’Regan, et al. J Neuroinflammation. 2026;23(NA). PMC13220623, F2

Caption: Enzymatic steps in the kynurenine pathway. Tryptophan can be processed into kynurenine by idoleamine 2,3-dioxygenase and tryptophan 2,3-dioxygenase, both of which are activated by cytokines and stress hormones. In astrocytes, kynurenine is metabolized into kynurenic acid, forming what is commonly referred to as the neuroprotective branch of the pathway. In microglia, kynurenine is converted into 3-hydroxykynurenine, which undergoes further enzymatic processing to produce picolinic acid and quinolinic acid, key metabolites in the neurotoxic branch of the pathway
